Pyrimidine metabolism in an organism that the file does not name
Subsystem of OptFlux repository model iWV1314, a genome-scale metabolic model of an organism that the file does not name. It holds 36 reactions and 27 genes.

reaction | equation | compartment | EC | gene rule | PMID
r1113: Queuine tRNA-ribosyltransferase | 5,10-methylenetetrahydrofolate_C20H23N7O6 + dUMP_C9H13N2O8P -> dTMP_C10H15N2O8P + dihydrofolate_C19H21N7O6 | mitochondria | 2.1.1.45 | AO090206000067 | -
r1112: Inosine triphosphate pyrophosphatase | H2O_H2O + dUTP_C9H15N2O14P3 -> dUMP_C9H13N2O8P + diphosphate_H4O7P2 | cytosol | 3.6.1.19 | AO090010000228 | -
r1100: Thymidylate synthase | 5,10-methylenetetrahydrofolate_C20H23N7O6 + dUMP_C9H13N2O8P -> dihydrofolate_C19H21N7O6 + dTMP_C10H15N2O8P | cytosol | 2.1.1.45 | AO090206000066 | -
r1081: Orotate phosphoribosyltransferase | 5-phospho-alpha-D-ribose 1-diphosphate_C5H13O14P3 + orotate_C5H4N2O4 <-> orotidine 5'-phosphate_C10H13N2O11P + diphosphate_H4O7P2 | cytosol | 2.4.2.10 | AO090026000521 | -
r1082: Orotidine 5-phosphate decarboxylase | orotidine 5'-phosphate_C10H13N2O11P -> UMP_C9H13N2O9P + CO2_CO2 | cytosol | 4.1.1.23 | AO090011000868 | -
r1109: Carbamoyl-phosphate synthase (glutamine-hydrolysing) | 2 ATP_C10H16N5O13P3 + L-glutamine_C5H10N2O3 + CO2_CO2 -> phosphate_H3O4P + L-glutamate_C5H9NO4 + carbamoyl phosphate_CH4NO5P + 2 ADP_C10H15N5O10P2 | cytosol | 6.3.5.5 | AO090023000483 | -
r1083: Uridylate kinase | UMP_C9H13N2O9P + ATP_C10H16N5O13P3 <-> UDP_C9H14N2O12P2 + ADP_C10H15N5O10P2 | cytosol | 2.7.4.22 | AO090026000815 | -
r1078: Aspartate-carbamoyltransferase | L-aspartate_C4H7NO4 + carbamoyl phosphate_CH4NO5P -> N-carbamoyl-L-aspartate_C5H8N2O5 + phosphate_H3O4P | cytosol | 2.1.3.2 | AO090023000483 and AO090011000630 | -
r1079: Dihydroorotase | N-carbamoyl-L-aspartate_C5H8N2O5 <-> (S)-dihydroorotate_C5H6N2O4 | cytosol | 3.5.2.3 | AO090005001052 | -
r1091: Thymidine phosphorylase | deoxyuridine_C9H12N2O5 + phosphate_H3O4P <-> 2-deoxyribose 1-phosphate_C5H11O7P + uracil_C4H4N2O2 | cytosol | 2.4.2.4 | - | -
r1092: Thymidine phosphorylase | thymidine_C10H14N2O5 + phosphate_H3O4P <-> thymine_C5H6N2O2 + 2-deoxyribose 1-phosphate_C5H11O7P | cytosol | 2.4.2.4 | - | -
r1103: Pseudouridylate synthase | D-ribose 5-phosphate_C5H11O8P + uracil_C4H4N2O2 <-> pseudouridine 5'-phosphate_C9H13N2O9P | cytosol | 4.2.1.70 | AO090009000691 | -
r1104: Pseudouridylate synthase | D-ribose 5-phosphate_C5H11O8P + uracil_C4H4N2O2 <-> pseudouridine 5'-phosphate_C9H13N2O9P | cytosol | 4.2.1.70 | AO090120000348 | -
r1105: Pseudouridylate synthase | D-ribose 5-phosphate_C5H11O8P + uracil_C4H4N2O2 <-> pseudouridine 5'-phosphate_C9H13N2O9P | cytosol | 4.2.1.70 | AO090011000855 | -
r1085: Uracil phosphoribosyltransferase | 5-phospho-alpha-D-ribose 1-diphosphate_C5H13O14P3 + uracil_C4H4N2O2 -> UMP_C9H13N2O9P + diphosphate_H4O7P2 | cytosol | 2.4.2.9 | AO090102000246 | -
r1088: Uridine kinase | uridine_C9H12N2O6 + GTP_C10H16N5O14P3 <-> UMP_C9H13N2O9P + GDP_C10H15N5O11P2 | cytosol | 2.7.1.48 | AO090001000654 | -
r1084: Uracil phosphoribosyltransferase | 5-phospho-alpha-D-ribose 1-diphosphate_C5H13O14P3 + uracil_C4H4N2O2 -> UMP_C9H13N2O9P + diphosphate_H4O7P2 | cytosol | 2.4.2.9 | AO090009000714 | -
r1111: Inosine triphosphate pyrophosphatase | H2O_H2O + UTP_C9H15N2O15P3 -> UMP_C9H13N2O9P + diphosphate_H4O7P2 | cytosol | 3.6.1.19 | AO090010000228 | -
r1110: Carbamoyl-phosphate synthase (glutamine-hydrolysing) | L-glutamine_C5H10N2O3 + 2 ATP_C10H16N5O13P3 + CO2_CO2 -> 2 ADP_C10H15N5O10P2 + phosphate_H3O4P + L-glutamate_C5H9NO4 + carbamoyl phosphate_CH4NO5P | mitochondria | 6.3.5.5 | (AO090701000214 and AO090010000199) and AO090011000630 | -
r1107: Deoxycytidylate deaminase | H2O_H2O + dCMP_C9H14N3O7P -> dUMP_C9H13N2O8P + NH3_H3N | cytosol | 3.5.4.12 | AO090001000742 | -
r1102: CTP synthase | NH3_H3N + ATP_C10H16N5O13P3 + UTP_C9H15N2O15P3 -> CTP_C9H16N3O14P3 + phosphate_H3O4P + ADP_C10H15N5O10P2 | cytosol | 6.3.4.2 | AO090026000606 | -
r1106: Deoxycytidylate deaminase | H2O_H2O + dCMP_C9H14N3O7P -> dUMP_C9H13N2O8P + NH3_H3N | cytosol | 3.5.4.12 | AO090001000741 | -
r1101: CTP synthase | ATP_C10H16N5O13P3 + UTP_C9H15N2O15P3 + L-glutamine_C5H10N2O3 -> CTP_C9H16N3O14P3 + phosphate_H3O4P + L-glutamate_C5H9NO4 + ADP_C10H15N5O10P2 | cytosol | 6.3.4.2 | AO090026000606 | -
r1080: Dihydroorotate oxidase | (S)-dihydroorotate_C5H6N2O4 + oxygen <-> orotate_C5H4N2O4 + hydrogen peroxide_H2O2 | mitochondria | 1.3.3.1 | AO090026000542 | -
r1093: Cytidine deaminase | H2O_H2O + cytidine_C9H13N3O5 -> uridine_C9H12N2O6 + NH3_H3N | cytosol | 3.5.4.5 | AO090026000800 | -
r1108: Uridine nucleosidase | H2O_H2O + uridine_C9H12N2O6 -> D-ribose_C5H10O5 + uracil_C4H4N2O2 | cytosol | 3.2.2.3 | AO090009000391 | -
r1090: Uridine kinase | uridine_C9H12N2O6 + ATP_C10H16N5O13P3 -> UMP_C9H13N2O9P + ADP_C10H15N5O10P2 | cytosol | 2.7.1.48 | AO090001000654 | -
r1094: Cytidine deaminase | deoxycytidine_C9H13N3O4 -> deoxyuridine_C9H12N2O5 + NH3_H3N | cytosol | 3.5.4.5 | AO090026000800 | -
r1089: Uridine kinase | cytidine_C9H13N3O5 + GTP_C10H16N5O14P3 -> GDP_C10H15N5O11P2 + CMP_C9H14N3O8P | cytosol | 2.7.1.48 | AO090001000654 | -
r1087: Cytosine deaminase | H2O_H2O + cytosine_C4H5N3O -> NH3_H3N + uracil_C4H4N2O2 | cytosol | 3.5.4.1 | AO090003000802 | -
r1086: Uracil phosphoribosyltransferase | H2O_H2O + cytosine_C4H5N3O -> NH3_H3N + uracil_C4H4N2O2 | cytosol | 3.5.4.1 | AO090009000714 | -
r1096: Cytidine deaminase | deoxycytidine_C9H13N3O4 -> deoxyuridine_C9H12N2O5 + NH3_H3N | cytosol | 3.5.4.5 | ZY007112 | -
r1095: Cytidine deaminase | H2O_H2O + cytidine_C9H13N3O5 -> uridine_C9H12N2O6 + NH3_H3N | cytosol | 3.5.4.5 | ZY007112 | -
r1098: Thioredoxin reductase | NADPH_C21H30N7O17P3 + thioredoxin disulfide_C6H7NO2S2R2 -> NADP(+)_C21H28N7O17P3 + thioredoxin dithiol_C6H9NO2S2R2 | mitochondria | 1.8.1.9 | AO090009000289 | -
r1097: Thioredoxin reductase | NADPH_C21H30N7O17P3 + thioredoxin disulfide_C6H7NO2S2R2 -> NADP(+)_C21H28N7O17P3 + thioredoxin dithiol_C6H9NO2S2R2 | cytosol | 1.8.1.9 | AO090009000289 | -
r1099: dUTPase | H2O_H2O + dUTP_C9H15N2O14P3 -> dUMP_C9H13N2O8P + diphosphate_H4O7P2 | cytosol | 3.6.1.23 | AO090005000780 | -